Caption: Superpathway for citrulline biosynthesis and link to the urea cycle. (A) Gene expression levels in roots (R) and nodules (N) were quantified by RT-qPCR for D. glomerata and C. thyrsiflorus and are relative to those of the housekeeping gene EF-1α. Median and IQR of three biological replicates are shown. Significant differences between R and N are indicated by p-values based on student’s t-test with FDR multi comparisons correction. Y-axis is given in log10 scale. (B) Gene expression levels are given in the context of the pathway, calculated as the log2[FC] relative to those of EF-1α estimated from the mean TPM of five (D. glomerata, long arrows) and three (C. thyrsiflorus, short arrows with values written in bold italics) independent RNA preparations. Explanatory heatmap is provided. Enzymes catalyzing these steps include: ASN1, asparagine synthase; P5CS, glutamate-5-semialdehyde dehydrogenase and glutamate-5-kinase (double function); CPS, ammonia-dependent carbamoyl phosphate synthetase; ASSY, argininosuccinate synthase; ARLY, argininosuccinate lyase; ARGH1, arginase; and OAT, ornithine aminotransferase. DUR3, high affinity plasma membrane urea transporter.
Paper: Comparative Analysis of the Nodule Transcriptomes of Ceanothus thyrsiflorus (Rhamnaceae, Rosales) and Datisca glomerata (Datiscaceae, Cucurbitales). Marco G. Salgado, et al. Front Plant Sci. 2018;9:1629. PMC6246699, F3
Pathway figure: Superpathway for citrulline biosynthesis and link to the urea cycle
